MNXR117229: reaction in the MetaNetX namespace

Reaction: 4alpha-carboxy-4beta,14alpha-dimethyl-9beta,19-cyclo-5alpha-ergost-24(24(1))-en-3beta-ol (MNXM10245) + 2 an oxidized b-type cytochrome (MNXM726594) + H2O (WATER) = 4alpha-formyl,4beta,14alpha-dimethyl-9beta,19-cyclo-5alpha-ergost-24(24(1))-en-3beta-ol (MNXM726077) + 2 a reduced b-type cytochrome (MNXM726611) + O2 (MNXM735438)
Not balanced or not checked.
Compounds:
- 4alpha-carboxy-4beta,14alpha-dimethyl-9beta,19-cyclo-5alpha-ergost-24(24(1))-en-3beta-ol (MNXM10245; chebi:142916), C31H49O3, charge -1, SMILES C=C(CC[C@@H](C)[C@H]1CC[C@@]2(C)[C@@H]3CC[C@H]4[C@](C)(C(=O)[O-])[C@@H](O)CC[C@@]45C[C@@]35CC[C@]12C)C(C)C
- an oxidized b-type cytochrome (MNXM726594; metacycM:Cytochromes-B-Oxidized), C34H30FeN4O4*, charge -1, SMILES [*][Fe-]123N4C5=CC6=[N+]1C(=CC1=C(C=C)C(C)=C(C=C7C(C)=C(CCC(=O)[O-])C(=[N+]72)C=C4C(CCC(=O)[O-])=C5C)N13)C(C)=C6C=C
- H2O (WATER; mnx:WATER), H2O, charge 0, SMILES [H]O[H]
- 4alpha-formyl,4beta,14alpha-dimethyl-9beta,19-cyclo-5alpha-ergost-24(24(1))-en-3beta-ol (MNXM726077; chebi:142918), C31H50O2, charge 0, SMILES C=C(CC[C@@H](C)[C@H]1CC[C@@]2(C)[C@@H]3CC[C@H]4[C@](C)(C=O)[C@@H](O)CC[C@@]45C[C@@]35CC[C@]12C)C(C)C
- a reduced b-type cytochrome (MNXM726611; metacycM:Cytochromes-B-Reduced), C34H30FeN4O4*, charge -2, SMILES [*][Fe-2]123N4C5=CC6=[N+]1C(=CC1=C(C=C)C(C)=C(C=C7C(C)=C(CCC(=O)[O-])C(=[N+]72)C=C4C(CCC(=O)[O-])=C5C)N13)C(C)=C6C=C
- O2 (MNXM735438; chebi:15379), O2, charge 0, SMILES O=O

The same reaction in each source database:
- MetaCyc RXN-11927: 4alpha-formyl,4beta,14alpha-dimethyl-9beta,19-cyclo-5alpha-ergost-24(241)-en-3beta-ol + 2 a ferrocytochrome b5 + dioxygen + H+ => 4alpha-carboxy-4beta,14alpha-dimethyl-9beta,19-cyclo-5alpha-ergost-24(241)-en-3beta-ol + 2 a ferricytochrome b5 + H2O
